Candidate Homo sapiens genes, from OCR of the figure and alias matching: HMGCR, ACLY, FASN, MT-CO2
Candidate Mus musculus genes, from OCR of the figure and alias matching: Hmgcr, Acly, Fasn, mt-Co2

Caption: Metabolism of a cell infected by HCMV. A cell infected by HCMV has its metabolism heavily modified. Glucose importation is up-regulated due to up-regulation in the expression of GLUT-4. Glucose imported is converted to pyruvate, which can be oxidised to lactate for the generation of two molecules of ATP. Some of the pyruvate can be imported in the mitochondria and converted to citrate and instead of being used in the TCA is rapidly shuttled out where it is employed for fatty acid biosynthesis. Glutamine importation is required in order to support the TCA cycle through anaplerosis, which is vital to maintain the mitochondrial membrane potential. If the mitochondrial membrane potential is lost, cytochromes get released in the cytosol and caspases are activated leading to apoptosis. The arachidonic pathway is also up-regulated, and there is increased release of arachidonic acid from membranes by lipases, which COX-2 converts to PGH2 a precursor for prostanoids. Repression arrows indicate specific drug inhibitors. TLR Toll-like receptor, IFN interferon, GLUT glucose transporter, TCA cycle tricarboxylic acid cycle, HK-II hexokinase-II, Akt protein kinase B, NO nitric oxide, NSAIDS non-steroidal anti-inflammatory inhibitory drugs, PPP pentose phosphate pathway
Paper: Infection homeostasis: implications for therapeutic and immune programming of metabolism in controlling infection. Konstantinos Kotzamanis, et al. Med Microbiol Immunol. 2015;204(3):395-407. PMC4439431, F2
Pathway figure: Metabolism of a cell infected by HCMV
